# bride of sevenless protein
KEGG ortholog K04623
Symbol: BOSS

Pathways:
  MAPK signaling pathway - fly (map04013)

Functional classification:
  KEGG Orthology (KO) > Brite Hierarchies > Protein families: signaling and cellular processes > G protein-coupled receptors
  G protein-coupled receptors > Metabotropic glutamate receptor family > Orphan GPRC5

Genes in model organisms:
  Drosophila melanogaster (fruit fly): boss

Cross-references:
  TC: 9.A.14.11.1

References:
  Kramer H et al. Interaction of bride of sevenless membrane-bound ligand and the sevenless tyrosine-kinase receptor. Nature 352:207-12 (1991) PMID:1857416
